Reaction: H2O + N-Succinyl-L-phenylalanine <-> L-Phenylalanine + Succinate (SABIO-RK)
MetaNetX Reaction: MNXR133990

Geobacillus kaustophilus: In linear amides (EC 3.5.1), GK0924 (Q5L1H1). Source: Evolution of enzymatic activities in the enolase superfamily: N-succinylamino acid racemase and a new pathway for the irreversible conversion of D- to L-amino acids (PMID 16584181).
  - N-Succinyl-L-phenylalanine + H2O => Succinate + L-Phenylalanine; recombinant; pH 7.4, 25 °C; Km(N-Succinyl-L-phenylalanine) 0.034 ± 0.008 M, kcat/Km(N-Succinyl-L-phenylalanine) 2.8e+04 ± 6000 M^-1 s^-1, kcat 0.97 ± 0.04 s^-1